One subsystem of Staphylococcus aureus N315 (BioModels MODEL2007150001), a genome-scale metabolic model of Staphylococcus aureus: 1 reaction.
The model assigns no subsystems; reactions are grouped by the KEGG pathway of their KEGG reaction, so a group may be only a fragment of its pathway.

- 5alpha-Androstane-3,17-dione + Acceptor <=> Androstenedione + Reduced acceptor in the cytosol. 3-Oxo-5alpha-steroid:(acceptor) delta4-oxidoreductase (EC 1.3.99.5), no gene assigned.

Subsystem: Steroid degradation